isobutyraldehyde
Homo sapiens, Comparative Toxicogenomics Database, MeSH C017439

Isobutyraldehyde results in increased expression of mRNA:
- RRM2B (PMID 21704725)
